Reaction: hexadecanoyl-CoA + 1-Palmitoyl-2-lysophosphatidylglycerol = CoA + dipalmitoyl phosphatidylglycerol
Not balanced or not checked.
Compounds:
- hexadecanoyl-CoA (MNXM1106160; chebi:57379), C37H62N7O17P3S, charge -4, SMILES CCCCCCCCCCCCCCCC(=O)SCCNC(=O)CCNC(=O)[C@H](O)C(C)(C)COP(=O)([O-])OP(=O)([O-])OC[C@H]1O[C@@H](N2C=NC3=C2N=CN=C3N)[C@H](O)[C@@H]1OP(=O)([O-])[O-]
- 1-Palmitoyl-2-lysophosphatidylglycerol (MNXM1137362; sabiorkM:31791)
- CoA (MNXM727276; chebi:57287), C21H32N7O16P3S, charge -4, SMILES CC(C)(COP(=O)([O-])OP(=O)([O-])OC[C@H]1O[C@@H](N2C=NC3=C2N=CN=C3N)[C@H](O)[C@@H]1OP(=O)([O-])[O-])[C@@H](O)C(=O)NCCC(=O)NCCS
- dipalmitoyl phosphatidylglycerol (MNXM734041; chebi:60724), C38H75O10P, charge 0, SMILES CCCCCCCCCCCCCCCC(=O)OCC(COP(=O)(O)OCC(O)CO)OC(=O)CCCCCCCCCCCCCCC

The same reaction in each source database:
- SABIO-RK: Palmitoyl-CoA + 1-Palmitoyl-2-lysophosphatidylglycerol = Coenzyme A + Dipalmitoyl phosphatidylglycerol

Names: 1-acylglycerol-3-phosphate O-acyltransferase
EC numbers: 2.3.1.51 (1-acylglycerol-3-phosphate O-acyltransferase)
Source identifiers: SABIO-RK 15640
MetaNetX MNXR195046
